# Aliskiren hemifumarate and valsartan
KEGG drug D10287
Also called: Valturna (TN)

Properties
  Component: Aliskiren fumarate, Valsartan

Efficacy
  Antihypertensive

Class
  Cardiovascular agent
  DG01925  Renin-angiotensin system inhibitor
  DG03231  Antihypertensive

Classification
  Anatomical Therapeutic Chemical (ATC) classification > C CARDIOVASCULAR SYSTEM > C09 AGENTS ACTING ON THE RENIN-ANGIOTENSIN SYSTEM > C09D ANGIOTENSIN II RECEPTOR BLOCKERS (ARBs), COMBINATIONS > C09DX Angiotensin II receptor blockers (ARBs), other combinations > C09DX02 Valsartan and aliskiren
  Drug groups > Cardiovascular agent > DG01925  Renin-angiotensin system inhibitor
  Drug groups > Cardiovascular agent > DG03231  Antihypertensive

Comment
  Treatment of hypertension
  ATC code: C09DX02

Cross-references
  PubChem: 163312318
